Ortholog: thymidylate synthase
KEGG ortholog K22882
EC: 2.1.1.-

Functional classification
- KEGG Orthology (KO) > Not Included in Pathway or Brite > Unclassified: metabolism > Enzymes with EC numbers

Cross-references
- COG: COG1810

References
- Xu H et al. Identifying two ancient enzymes in Archaea using predicted secondary structure alignment. Nat Struct Biol 6:750-4 (1999) PMID:10426953
